Signalling family: CNTN signalling
Organism: Homo sapiens
Source: CellChatDB v2

Ligand -> receptor pairs (+ joins subunits):
- NFASC -> CNTN1+CNTNAP1 (cell-cell contact; KEGG: hsa04514)
- CNTN2 -> CNTN2+CNTNAP2 (cell-cell contact; KEGG: hsa04514)
- CNTN2 -> L1CAM (cell-cell contact; KEGG: hsa04514)
- CNTN2 -> CNTN2 (cell-cell contact; KEGG: hsa04514)
- CNTN1 -> NRCAM (cell-cell contact; KEGG: hsa04514)
- CNTN1 -> NOTCH1 (cell-cell contact; PMID 14567914)
- CNTN1 -> NOTCH2 (cell-cell contact; PMID 14567914, 33957164)

Ligand-side genes: CNTN1 (Contactin-1); CNTN2 (Contactin-2); NFASC (Neurofascin)
Receptor genes: CNTN1 (Contactin-1); CNTN2 (Contactin-2); CNTNAP1 (Contactin-associated protein 1); CNTNAP2 (Contactin-associated protein-like 2); L1CAM (Neural cell adhesion molecule L1); NOTCH1 (Neurogenic locus notch homolog protein 1); NOTCH2 (Neurogenic locus notch homolog protein 2); NRCAM (Neuronal cell adhesion molecule)